# long-chain-alcohol O-fatty-acyltransferase
EC 2.3.1.75
Class: Transferases > Acyltransferases > Transferring groups other than aminoacyl groups
Systematic name: acyl-CoA:long-chain-alcohol O-acyltransferase
Also called: wax synthase (ambiguous); wax-ester synthase (ambiguous)

Reaction
  acyl-CoA + a long-chain alcohol = CoA + a long-chain alcohol wax ester

Reactions in KEGG
  Long-chain acyl-CoA + Long-chain alcohol <=> CoA + Wax ester (R13459)
  Acyl-CoA + Long-chain alcohol <=> CoA + Long-chain alcohol wax ester (R01999)

Substrates
  acyl-CoA; long-chain alcohol

Products
  CoA; long-chain alcohol wax ester

Pathways
  Cutin, suberine and wax biosynthesis (map00073)
  Biosynthesis of secondary metabolites (map01110)

Comment
  The enzyme transfers acyl residues from acyl-CoA to long-chain alcohols, forming wax esters. Wax esters have diverse biological functions in bacteria, insects, mammals, and terrestrial plants. The enzyme from the plant Simmondsia chinensis (jojoba) prefers acyl residues of chain-length C18 to C20 and its preferred acceptor is (11Z)-icos-11-en-1-ol. cf. EC 2.3.1.332, medium-chain-alcohol O-fatty-acyltransferase.

Orthologs
  diacylglycerol O-acyltransferase 2-like protein 4 (DGAT2L4, MFAT, K11156): human AWAT2
  long-chain-alcohol O-fatty-acyltransferase (K28799): Arabidopsis AT1G34490, AT1G34500, AT1G34520, AT5G51420, AT5G55320, AT5G55330, AT5G55340, AT5G55350, AT5G55360, AT5G55370, AT5G55380
  wax-ester synthase / diacylglycerol O-acyltransferase (WSD1, K15406): Arabidopsis AT1G72110, AT2G38995, AT3G49190, AT3G49200, AT3G49210, AT5G12420, AT5G16350, AT5G22490, WSD1, AT5G53380, FOP1
  diacylglycerol O-acyltransferase 1 (DGAT1, K11155): human DGAT1; Arabidopsis TAG1
  diacylglycerol O-acyltransferase 2-like protein 3 (DGAT2L3, AWAT1, K11171): human AWAT1
  diacylglycerol O-acyltransferase 2 (DGAT2, K11160): human DGAT2
  wax synthase / diacylglycerol O-acyltransferase (tgs, wax-dgat, K00635)

History
  EC 2.3.1.75 created 1984, modified 2025

References
  Wu X-Y et al. Studies of biosynthesis of waxes by developing jojoba seed. 3. Biosynthesis of wax esters from acyl-CoA and long-chain alcohols. Lipids 16:897-902 (1981)
  Uthoff S et al. Thio wax ester biosynthesis utilizing the unspecific bifunctional wax ester synthase/acyl coenzyme A:diacylglycerol acyltransferase of Acinetobacter sp. strain ADP1. Appl Environ Microbiol 71:790-6 (2005) PMID:15691932
  Teerawanichpan P and Qiu X. Fatty acyl-CoA reductase and wax synthase from Euglena gracilis in the biosynthesis of medium-chain wax esters. Lipids 45:263-73 (2010) PMID:20195781
  Tomiyama T et al. Wax Ester Synthase/Diacylglycerol Acyltransferase Isoenzymes Play a Pivotal Role in Wax Ester Biosynthesis in Euglena gracilis. Sci Rep 7:13504 (2017) PMID:29044218
